Text mining of the figure suggests these Homo sapiens genes: PHGDH, PSAT1, ATF4, EZH2

Caption: The reciprocal link between the serine biosynthesis pathway (SBP) and MYC oncogene. High PHGDH and PSAT1 activity leads to increased serine production, which fuels 1C metabolism, including folate and methionine cycles. One-carbon units from serine are utilized in the methionine cycle for the production of S-adenosylmethionine (SAM), which provides methyl groups for cellular methylation reactions, such as histone H3 trimethylation (H3K27me3). Increased H3K27me3 level is required to block miR-494 expression, which targets the transcription of MYC oncogene. MYC contributes to maintain high H3K27me3 level by indirectly regulating the expression of EZH2 methyltransferase and promoting the expression of SBP enzymes PHGHD and PSAT1 through ATF4 transcription factor. Sharp arrows: activation; blunt arrows: inhibition.
Paper: Serine Biosynthesis Pathway Supports MYC–miR-494–EZH2 Feed-Forward Circuit Necessary to Maintain Metabolic and Epigenetic Reprogramming of Burkitt Lymphoma Cells. Emilia Białopiotrowicz, et al. Cancers (Basel). 2020 Mar;12(3):580. PMC7139810, F7
Pathway figure: Reciprocal link between the serine biosynthesis pathway (SBP) and MYC oncogene
